Caption: The synthetic pathway of γ-PGA. Main biologically synthetic pathway of γ-PGA involves three steps: racemization, polymerization and transfer, and catabolism. Various substrates (e.g., glucose, citric acid, glycerol, biomass materials, and by-products) enter by the main anabolism pathway. For glutamate-independent strains, they can utilize exogenous nutrients to product γ-PGA through glycolysis, PPP, and TCA cycle. Instead, for glutamate-dependent strains, glutamic acid or glutamate are added to the medium directly to product γ-PGA. PPP, Pentose Phosphate Pathway; G3P, glyceraldehyde 3-phosphate; TCA cycle, Tricarboxylic Acid cycle; E1, pyruvic acid aminotransferase (L-Glutamic acid); E2, alanine racemase; E3, pyruvic aminotransferase (D-Glutamic acid); RacE, glutamate racemase; Pgs, γ-PGA synthetase (four gene subunits operons: pgsB, C, A and E); GDH, glutamate dehydrogenase; GS, glutamine synthetase; GOGAT, glutamate synthase or glutamine oxoglutarate aminotransferase. PgdS, γ-PGA hydrolase; Ggt, γ-glutamyl transferase; CwlO, cell wall lyases.
Paper: Recent Advances in Microbial Synthesis of Poly-γ-Glutamic Acid: A Review. Danfeng Li, et al. Foods. 2022 Mar;11(5):739. PMC8909396, F2
Pathway figure: Recent Advances in Microbial Synthesis of Poly-Gamma-Glutamic Acid: A Review
